Organism: Homo sapiens

Regulation collected from pathway and interaction resources:
PICK1 (PRKCA-binding protein) activates [this gene product] [BioGRID, HINT, HPRD, IntAct, Lit-BM-17, SIGNOR, SPIKE; PMID 12578970, 11739374, 11802773, 33961781, 16713569]
PRKACA (cAMP-dependent protein kinase catalytic subunit alpha) acts on [this gene product] [HPRD, PhosphoPoint, PhosphoSite, SIGNOR, iPTMnet, phosphoELM; PMID 12578970]
Signalling regulators without a cited paper, each acts on [this gene product]: PRKX, PRKY [HPRD, PhosphoSite, phosphoELM]
Signalling regulators without a cited paper, each inhibits [this gene product]: STX1A [Wang]
Phosphorylation at Ser525 by PRKACA [HPRD, KEA, PhosphoSite, phosphoELM; PMID 12578970]; PRKX [HPRD, PhosphoSite, phosphoELM]; PRKY [HPRD, PhosphoSite, phosphoELM]
Binding partners, no direction known: [this gene product] [HINT, HPRD; PMID 32915133, 11512022]

Intercellular roles and location: cell surface, extracellular, intracellular, ion channel, plasma membrane, plasma membrane transmembrane, receptor, transmembrane, transporter

Target: ASIC1
Identifier: P78348
Protein name: Acid-sensing ion channel 1